Organism: Homo sapiens
Source: CollecTRI2
Regulator class: DNA-binding transcription factor
Content: signed links from curated resources and from text mining of abstracts (ExTRI2); counts in brackets are statements of an increase or a decrease

Activated targets (6):
- BCL2L1 (BCL2 like 1): ExTRI2; PMID 35909901
- EGFR (epidermal growth factor receptor): ExTRI2; PMID 28454391
- MMP7 (matrix metallopeptidase 7): ExTRI2; PMID 28454391
- MYC (MYC proto-oncogene, bHLH transcription factor): ExTRI2; PMID 28454391
- RPA1 (replication protein A1): ExTRI2; PMID 12751957
- SNAI1 (snail family transcriptional repressor 1): ExTRI2 (2 up, 0 down); PMID 32269702

Repressed targets (3):
- BCL2L11 (BCL2 like 11): ExTRI2; PMID 35909901
- CASP3 (caspase 3): ExTRI2; PMID 35909901
- COL11A2 (collagen type XI alpha 2 chain): ExTRI2; PMID 35909901

Targets with no sign in the literature, given a positive sign by the database's default rules (5):
- DDX39A (DExD-box helicase 39A): ExTRI2; PMID 35909901
- GPKOW (G-patch domain and KOW motifs): ExTRI2; PMID 35909901
- FZR1 (fizzy and cell division cycle 20 related 1): ExTRI2; PMID 35909901
- IMPDH1 (inosine monophosphate dehydrogenase 1): ExTRI2; PMID 35909901
- XPA (XPA, DNA damage recognition and repair factor): ExTRI2; PMID 35909901

Regulator: KIN (Kin17 DNA and RNA binding protein)
